TOX4 (TOX high mobility group box family member 4)
Signalling relations curated in SPIKE. Organism: Homo sapiens.

- Interacts with: ATXN1 (IP) [PMID 16713569]; PLCG2 (IP) [PMID 16713569]; HIPK3 (IP) [PMID 15231748, 16713569]; EXOSC10 (IP) [PMID 16713569]; ZNF512B (Y2H) [PMID 15231748]; CREB1 (Y2H) [PMID 20936779]